Pathway figure: Auxin‐mediated induction of GAL promoters by conditional degradation of Mig1p improves sesquiterpene production in Saccharomyces cerevisiae with engineered acetyl‐CoA synthesis
Paper: Auxin‐mediated induction of GAL promoters by conditional degradation of Mig1p improves sesquiterpene production in Saccharomyces cerevisiae with engineered acetyl‐CoA synthesis. Irfan Farabi Hayat, et al. Microb Biotechnol. 2021 Nov;14(6):2627-2642. PMC8601163, F1
Candidate Homo sapiens genes, from OCR of the figure and alias matching: GPD1, GAL, KLHL27

Caption: Metabolic pathways for the synthesis of acetyl‐CoA and nerolidol in S. cerevisiae (A) and diagram of strain construction processes (B). Acetyl‐CoA synthesis pathways: Lr.xfp, Lactobacillus reuteri fructose 6‐phosphate/xylulose 5‐phosphate phosphoketolase; Mb.pta, Methanosarcina barkeri phosphate acetyl‐transferase; Lr.pduP and Lr.eutE, L. reuteri acetylating aldehyde dehydrogenase; Ald2/3/4/5/6, ADA; and Acs1/2, acetyl‐CoA synthase. Terpene anabolic pathways: Ef.mvaE, Enterococcus faecalis acetoacetyl‐CoA thiolase/HMG‐CoA reductase; Ef.mvaS, E. faecalis HMG‐CoA synthase; HMG2, HMG‐CoA reductase 2; Da.mvaA, Delftia acidovorans NADH‐dependent HMG‐CoA reductase; Erg12, mevalonate kinase; Erg8, phosphomevalonate kinase; Mvd1, mevalonate pyrophosphate decarboxylase; Idi1, IPP:DMAPP isomerase, Erg20, farnesyl pyrophosphate synthetase, AcNES1 Actinidia chinensis trans‐nerolidol synthase. Glycerol metabolic pathway: Gpd1/2, glycerol‐3‐phosphate dehydrogenase; Gpp1/2, glycerol‐3‐phosphate phosphatase; Gut1, glycerol kinase; Gut2, glycerol‐3‐phosphate dehydrogenase; Gcy1, glycerol dehydrogenase; Dak1/2, dihydroxyacetone kinase. Others: Skp1, component of the SCF ubiquitin ligase complex; Os.TIR1, Oryza sativa auxin receptor; Mig1, transcriptional repressor in response to glucose; HMG‐CoA, 3‐hydroxy‐3‐methylglutaryl‐CoA; IPP, isopentenyl pyrophosphate; DMAPP, dimethylallyl pyrophosphate; FPP, farnesyl pyrophosphate.
